Curated model of A. baumannii ATCC 19606 (BioModels MODEL2406250008): Glycolysis / Gluconeogenesis; rn00020 Citrate cycle (TCA cycle); rn00620 Pyruvate metabolism; rn01100 Metabolic pathways; rn01110 Biosynthesis of secondary metabolites; rn01120 Microbial metabolism in diverse environments
Organism: Acinetobacter baumannii ATCC 19606 = CIP 70.34 = JCM 6841
2 reactions and 1 gene.

- GTP + Oxaloacetate => GDP + Phosphoenolpyruvate + CO2 in the cytoplasm. GTP:oxaloacetate carboxy-lyase (adding GTP;phosphoenolpyruvate-forming) (EC 4.1.1.32), encoded by PROKKA_01931.
- ITP + Oxaloacetate => IDP + Phosphoenolpyruvate + CO2 in the cytoplasm. ITP:oxaloacetate carboxy-lyase (adding ITP; phosphoenolpyruvate-forming) (EC 4.1.1.32), encoded by PROKKA_01931.